ModelSEED biochemistry: compounds

Apelin-13 (cpd14586): formula C69H114N23O16S, charge 3, mass 0.0; SMILES CSCC[C@H](NC(=O)[C@@H]1CCCN1C(=O)CNC(=O)[C@H](CCCC[NH3+])NC(=O)[C@H](Cc1cnc[nH]1)NC(=O)[C@H](CO)NC(=O)[C@H](CC(C)C)NC(=O)[C@H](CCCNC(N)=[NH2+])NC(=O)[C@@H]1CCCN1C(=O)[C@H](CCCNC(N)=[NH2+])NC(=O)[C@@H]([NH3+])CCC(N)=O)C(=O)N1CCC[C@H]1C(=O)N[C@@H](Cc1ccccc1)C(=O)[O-]; InChIKey XXCCRHIAIBQDPX-PEWBXTNBSA-Q; synonyms Gln-Arg-Pro-Arg-Leu-Ser-His-Lys-Gly-Pro-Met-Pro-Phe(3+); L-Gln-L-Arg-L-Pro-L-Arg-L-Leu-L-Ser-L-His-L-Lys-L-Gly-L-Pro-L-Met-L-Pro-L-Phe(3+); L-glutaminyl-L-arginyl-L-prolyl-L-arginyl-L-leucyl-L-seryl-L-histidyl-L-lysylglycyl-L-prolyl-L-methionyl-L-prolyl-L-phenylalanine(3+); N(2)-[(2S)-5-amino-2-azaniumyl-5-oxopentanoyl]-N(5)-[amino(iminio)methyl]-L-ornithyl-L-prolyl-N(5)-[amino(iminio)methyl]-L-ornithyl-L-leucyl-L-seryl-L-histidyl-6-azaniumyl-L-norleucylglycyl-L-prolyl-L-methionyl-N-[(1S)-1-carboxylato-2-phenylethyl]-L-prolinamide; apelin-13 peptide(3+); KEGG C15855; ChEBI 147395; reaction: H2O + Apelin-13 <=> L-Phenylalanine + apelin-12 (rxn55488)
Apelin-36 (cpd14587): KEGG C15856
Buccalin (cpd14593): KEGG C15862
Cerebellin (cpd14594): KEGG C15863
1'-Hydroxy-gamma-carotene glucoside ester (cpd14595): formula C47H67O7R, charge 0, mass 744.0; SMILES *C(=O)OC[C@H]1O[C@@H](OC(C)(C)CCC/C(C)=C/C=C/C(C)=C/C=C/C(C)=C/C=C/C=C(C)/C=C/C=C(C)/C=C/C2=C(C)CCCC2(C)C)[C@H](O)[C@@H](O)[C@@H]1O; KEGG C15864; reaction: 1'-Hydroxy-gamma-carotene glucoside <=> 1'-Hydroxy-gamma-carotene glucoside ester (rxn07378)
NMB (cpd14596): synonyms Neuromedin B; KEGG C15865
Neuromedin C (cpd14597): synonyms Gastrin-releasing peptide-10; KEGG C15866
Neuromedin N (cpd14599): KEGG C15868
NMU (cpd14600): synonyms Neuromedin U; KEGG C15869
Nocistatin (cpd14602): KEGG C15871
Kinetensin (cpd14603): formula C56H87N17O11, charge 2, mass 0.0; SMILES CC[C@H](C)[C@H]([NH3+])C(=O)N[C@@H](C)C(=O)N[C@@H](CCCNC(N)=[NH2+])C(=O)N[C@@H](CCCNC(N)=[NH2+])C(=O)N[C@@H](Cc1cnc[nH]1)C(=O)N1CCC[C@H]1C(=O)N[C@@H](Cc1ccc(O)cc1)C(=O)N[C@@H](Cc1ccccc1)C(=O)N[C@@H](CC(C)C)C(=O)[O-]; InChIKey PANUJGMSOSQAAY-IHXGQVBNSA-P; synonyms Ile-Ala-Arg-Arg-His-Pro-Tyr-Phe-Leu(2+); L-isoleucyl-L-alanyl-L-arginyl-L-arginyl-L-histidyl-L-prolyl-L-tyrosyl-L-phenylalanyl-L-leucine(2+); N-[(2S,3S)-2-azaniumyl-3-methylpentanoyl]-L-alanyl-N(5)-[amino(iminio)methyl]-L-ornithyl-N(5)-[amino(iminio)methyl]-L-ornithyl-L-histidyl-L-prolyl-L-tyrosyl-N-[(1S)-1-carboxylato-3-methylbutyl]-L-phenylalaninamide; KEGG C15872; ChEBI 147364; reaction: H2O + Kinetensin <=> L-Leucine + kinetensin-(1-8) (rxn55484)
Kassinin (cpd14604): KEGG C15873
Kemptide (cpd14606): KEGG C15875
Katacalcin (cpd14607): synonyms Calcitonin carboxyl-terminal flanking peptide; Pdn-21; KEGG C15876
Allatostatin I (cpd14611): KEGG C15880
3,4,3',4'-Tetrahydrospirilloxanthin (cpd14619): formula C42H64O2, charge 0, mass 600.0; SMILES COC(C)(C)CCC/C(C)=C/C=C/C(C)=C/C=C/C(C)=C/C=C/C=C(C)/C=C/C=C(C)/C=C/C=C(\C)CCCC(C)(C)OC; InChIKey LCTIOHZQWXQPIB-VYCPWLLESA-N; KEGG C15888; reaction: S-Adenosyl-L-methionine + 3',4'-Dihydrorhodovibrin <=> S-Adenosyl-homocysteine + H+ + 3,4,3',4'-Tetrahydrospirilloxanthin (rxn07360)
Dermaseptin (cpd14620): KEGG C15889
Endomorphin-1 (cpd14621): KEGG C15890
Endomorphin-2 (cpd14622): KEGG C15891
Exendin-3 (cpd14624): KEGG C15893
Exendin-4 (cpd14625): KEGG C15894
Fibrinogen binding inhibitor peptide (cpd14627): KEGG C15897
Fibrinogen binding peptide (cpd14629): KEGG C15899
Galanin (cpd14631): KEGG C15901
Galantide (cpd14634): KEGG C15904
GIP (cpd14636): synonyms Gastric inhibitory peptide; Glucose-dependent insulinotropic peptide; KEGG C15906
Granuliberin R (cpd14641): KEGG C15912
HA Peptide (cpd14642): KEGG C15913
Helospectin I (cpd14645): synonyms Exendin-1; KEGG C15916
Hydroxychlorobactene glucoside ester (cpd14646): formula C47H63O7R, charge 0, mass 740.0; SMILES *C(=O)OC[C@H]1O[C@@H](OC(C)(C)CCC/C(C)=C/C=C/C(C)=C/C=C/C(C)=C/C=C/C=C(C)/C=C/C=C(C)/C=C/c2c(C)ccc(C)c2C)[C@H](O)[C@@H](O)[C@@H]1O; KEGG C15917; reaction: Hydroxychlorobactene glucoside <=> Hydroxychlorobactene glucoside ester (rxn07376)
Helospectin II (cpd14647): synonyms Exendin-1b; KEGG C15918
Heparin binding peptide (cpd14649): KEGG C15920
Histatin 5 (cpd14650): KEGG C15921
Indolicidin (cpd14651): KEGG C15922
Leucokinin I (cpd14656): formula C41H53N11O12, charge 0, mass 0.0; SMILES C[C@H](NC(=O)[C@@H]1CCCN1C(=O)[C@@H]([NH3+])CC(=O)[O-])C(=O)N[C@@H](Cc1ccccc1)C(=O)N[C@@H](CC(N)=O)C(=O)N[C@@H](CO)C(=O)N[C@@H](Cc1c[nH]c2ccccc12)C(=O)NCC(N)=O; InChIKey ADMFWPBDASJZNU-SKHNUPMMSA-N; KEGG C15927
Leucokinin VIII (cpd14658): KEGG C15929
Magainin 1 (cpd14660): KEGG C15931
Magainin 2 (cpd14664): synonyms Magainin II; KEGG C15936
(3R,2'S)-Myxol 2'-(2,4-di-O-methyl-alpha-L-fucoside) (cpd14665): formula C48H70O7, charge 0, mass 758.0; SMILES CO[C@H]1[C@@H](O)[C@H](OC)C(OC(/C=C/C(C)=C/C=C/C(C)=C/C=C/C(C)=C/C=C/C=C(C)/C=C/C=C(C)/C=C/C2=C(C)CC(O)CC2(C)C)C(C)(C)O)O[C@H]1C; InChIKey YNIWMLHSONPLJN-MTGWBXQUSA-N; synonyms myxol-2'-dimethyl-fucoside; KEGG C15937; MetaCyc CPD-11453; reaction: (2'S)-Deoxymyxol 2'-(2,4-di-O-methyl-alpha-L-fucoside) => (3R,2'S)-Myxol 2'-(2,4-di-O-methyl-alpha-L-fucoside) (rxn07385)
MAGE-3 (271 - 279) (cpd14666): KEGG C15938
(3S,2'S)-4-Ketomyxol 2'-alpha-L-fucoside (cpd14669): formula C46H64O8, charge 0, mass 744.0; SMILES CC1=C(/C=C/C(C)=C/C=C/C(C)=C/C=C/C=C(C)/C=C/C=C(C)/C=C/C=C(C)/C=C/[C@H](O[C@@H]2O[C@@H](C)[C@@H](O)[C@@H](O)[C@@H]2O)C(C)(C)O)C(C)(C)C[C@H](O)C1=O; InChIKey GYSHFNPXXPCKGU-HSODLQDZSA-N; KEGG C15942; reaction: (3R,2'S)-Myxol 2'-alpha-L-fucoside => (3S,2'S)-4-Ketomyxol 2'-alpha-L-fucoside (rxn07388)
Mas7 (cpd14671): KEGG C15944
Mas8 (cpd14672): KEGG C15945
Mas17 (cpd14673): KEGG C15946
Mastoparan (cpd14674): KEGG C15947
Myomodulin (cpd14675): synonyms Myomodulin A; KEGG C15948
Neuropeptide Y (cpd14676): KEGG C15949
Thermobiszeaxanthin-13-13 (cpd14683): formula C78H124O14, charge 0, mass 1284.0; SMILES CC1=C(/C=C/C(C)=C/C=C/C(C)=C/C=C/C=C(C)/C=C/C=C(C)/C=C/C2=C(C)C[C@@H](OC3O[C@H](COC(=O)CCCCCCCCCC(C)C)[C@@H](O)[C@H](O)[C@H]3O)CC2(C)C)C(C)(C)C[C@H](OC2O[C@H](COC(=O)CCCCCCCCCC(C)C)[C@@H](O)[C@H](O)[C@H]2O)C1; InChIKey VONGOBDGENIJJS-GISNKCBBSA-N; KEGG C15959; reaction: Thermobiszeaxanthin-13-13 => Thermozeaxanthin-13 (rxn07425)
Octaneuropeptide (cpd14684): KEGG C15960
P55-TNFR (cpd14685): synonyms P55-TNFR fragment; KEGG C15961
P75-TNFR (cpd14686): synonyms P75-TNFR fragment; KEGG C15962
Thermobiszeaxanthin-13-15 (cpd14687): formula C80H128O14, charge 0, mass 1312.0; SMILES CC1=C(/C=C/C(C)=C/C=C/C(C)=C/C=C/C=C(C)/C=C/C=C(C)/C=C/C2=C(C)C[C@@H](OC3O[C@H](COC(=O)CCCCCCCCCC(C)C)[C@@H](O)[C@H](O)[C@H]3O)CC2(C)C)C(C)(C)C[C@H](OC2O[C@H](COC(=O)CCCCCCCCCCCC(C)C)[C@@H](O)[C@H](O)[C@H]2O)C1; InChIKey NNYPEIWREFPFHY-GFVHTRIJSA-N; KEGG C15963; reaction: Thermobiszeaxanthin-13-15 => Thermozeaxanthin-15 (rxn07426)
Thermobiszeaxanthin-15-15 (cpd14688): formula C82H132O14, charge 0, mass 1340.0; SMILES CC1=C(/C=C/C(C)=C/C=C/C(C)=C/C=C/C=C(C)/C=C/C=C(C)/C=C/C2=C(C)C[C@@H](OC3O[C@H](COC(=O)CCCCCCCCCCCC(C)C)[C@@H](O)[C@H](O)[C@H]3O)CC2(C)C)C(C)(C)C[C@H](OC2O[C@H](COC(=O)CCCCCCCCCCCC(C)C)[C@@H](O)[C@H](O)[C@H]2O)C1; InChIKey VVKAQZYKDOWNFD-FMZQEZSSSA-N; KEGG C15964; reaction: Thermobiszeaxanthin-15-15 => Thermozeaxanthin-17 (rxn07427)
Dihydrophaseic acid (cpd14695): formula C15H21O5, charge -1, mass 281.0; SMILES CC(=C/C(=O)[O-])/C=C/[C@]1(O)[C@@]2(C)CO[C@]1(C)C[C@@H](O)C2; InChIKey XIVFQYWMMJWUCD-VSTJRZLJSA-M; synonyms (-)-Dihydrophaseic acid; KEGG C15971; reaction: Dihydrophaseic acid => 2 H+ + Phaseic acid (rxn07408)
Thermobiszeaxanthin (cpd14708): formula C68H104O14, charge 0, mass 1144.0; synonyms Zeaxanthin diglucoside diester; KEGG C15984; reaction: Thermozeaxanthin <=> Thermobiszeaxanthin (rxn07412)
(9S,10S)-10-Hydroxy-9-(phosphonooxy)octadecanoate (cpd14713): formula C18H34O7P, charge -3, mass 394.0; SMILES CCCCCCCC[C@H](O)[C@H](CCCCCCCC(=O)[O-])OP(=O)([O-])[O-]; InChIKey UELBXEKQONEDKM-IRXDYDNUSA-K; synonyms (9S,10S)-10-hydroxy-9-(phosphonatooxy)stearate; (9S,10S)-10-hydroxy-9-(phosphonooxy) octadecanoate; (9S,10S)-10-hydroxy-9-(phosphooxy) octadecanoate; (9S,10S)-10-hydroxy-9-(phosphooxy)octadecanoate; KEGG C15989; MetaCyc CPD-9001; ChEBI 58796; reaction: H2O + (9S,10S)-10-Hydroxy-9-(phosphonooxy)octadecanoate => Phosphate + (9S,10S)-9,10-Dihydroxyoctadecanoate (rxn07413)
myo-Inositol pentakisphosphate (cpd14715): formula C6H7O21P5, charge -10, mass 575.0; SMILES O=P([O-])([O-])OC1C(O)C(OP(=O)([O-])[O-])C(OP(=O)([O-])[O-])C(OP(=O)([O-])[O-])C1OP(=O)([O-])[O-]; InChIKey CTPQAXVNYGZUAJ-UHFFFAOYSA-D; KEGG C15991; reaction: H2O + Phytate <=> Phosphate + myo-Inositol pentakisphosphate (rxn07415)
Bombesin (cpd14717): KEGG C15995
Potassium oxonate (cpd14719): formula C4HKN3O4, charge -1, mass 156.0; SMILES O=C([O-])c1nc(=O)[n-]c(=O)[nH]1.[K+]; InChIKey GAJPTOWYMWGEBH-UHFFFAOYSA-L; synonyms Oteracil potassium; Potassium 2,6-dihydroxytriazinecarboxylate; KEGG C15997
Urodilatin (cpd14722): KEGG C16000
Reactive black 5 (cpd14723): formula C26H23N5O19S6, charge -4, mass 899.0; SMILES Nc1c(/N=N/c2ccc(S(=O)(=O)CCOS(=O)(=O)[O-])cc2)c(S(=O)(=O)[O-])cc2c1C(O)C(/N=N/c1ccc(S(=O)(=O)CCOS(=O)(=O)[O-])cc1)C(S(=O)(=O)[O-])=C2; InChIKey CJMOUMQFVQMIFM-FUEWEDNTSA-J; synonyms reduced reactive black 5; KEGG C16001; MetaCyc CPD-10474; reaction: H2O2 + Reactive black 5 => 2 H2O + Oxidized reactive black 5 (rxn07440)
Oxidized reactive black 5 (cpd14724): formula C26H21N5O19S6, charge -4, mass 0.0; SMILES Nc1c(/N=N/c2ccc(S(=O)(=O)CCOS(=O)(=O)[O-])cc2)c(S(=O)(=O)[O-])cc2cc(S(=O)(=O)[O-])c(/N=N/c3ccc(S(=O)(=O)CCOS(=O)(=O)[O-])cc3)c(O)c12; InChIKey OTKRGWXWWWNPKU-FUEWEDNTSA-J; KEGG C16002; MetaCyc CPD-10475; reaction: H2O2 + Reactive black 5 => 2 H2O + Oxidized reactive black 5 (rxn07440)
ANP (cpd14725): synonyms Atrial natriuretic peptide; Atrial natruiretic factor; KEGG C16003
BNP (cpd14726): synonyms Brain natriuretic peptide; KEGG C16004
CNP (cpd14727): synonyms C-Type natriuretic peptide; KEGG C16005
Uroguanylin (cpd14728): KEGG C16006
Guanylin (cpd14729): KEGG C16007
T-kinin (cpd14730): formula C59H91N17O14, charge 2, mass 0.0; SMILES CC[C@H](C)[C@H]([NH3+])C(=O)N[C@@H](CO)C(=O)N[C@@H](CCCNC(N)=[NH2+])C(=O)N1CCC[C@H]1C(=O)N1CCC[C@H]1C(=O)NCC(=O)N[C@@H](Cc1ccccc1)C(=O)N[C@@H](CO)C(=O)N1CCC[C@H]1C(=O)N[C@@H](Cc1ccccc1)C(=O)N[C@@H](CCCNC(N)=[NH2+])C(=O)[O-]; InChIKey GKCWYHPGFSRBQV-WRBAKOPXSA-P; synonyms Ile-Ser-bradykinin; KEGG C16008
Big endothelin (cpd14731): KEGG C16009
Endothelin-1 (cpd14732): KEGG C16010
Endothelin-2 (cpd14734): KEGG C16012
Endothelin-3 (cpd14735): KEGG C16013
cis-Stilbene oxide (cpd14736): formula C14H12O, charge 0, mass 196.0; SMILES c1ccc([C@H]2O[C@H]2c2ccccc2)cc1; InChIKey ARCJQKUWGAZPFX-OKILXGFUSA-N; synonyms (2R,3S)-2,3-diphenyloxirane; cis-alpha,alpha'-epoxybibenzyl; KEGG C16014; MetaCyc CPD-8984; ChEBI 50004; reaction: H2O + cis-Stilbene oxide <=> (+)-(1R,2R)-1,2-Diphenylethane-1,2-diol (rxn07444)
(+)-(1R,2R)-1,2-Diphenylethane-1,2-diol (cpd14737): formula C14H14O2, charge 0, mass 214.0; SMILES O[C@H](c1ccccc1)[C@H](O)c1ccccc1; InChIKey IHPDTPWNFBQHEB-ZIAGYGMSSA-N; synonyms (+)-hydrobenzoin; (1R,2R)-1,2-diphenylethane-1,2-diol; (1R,2R)-hydrobenzoin; (R,R)-(+)-hydrobenzoin; (R,R)-hydrobenzoin; KEGG C16015; MetaCyc CPD-8985; ChEBI 50014; reaction: H2O + cis-Stilbene oxide <=> (+)-(1R,2R)-1,2-Diphenylethane-1,2-diol (rxn07444)
Urotensin II (cpd14738): KEGG C16016
alpha-Endorphin (cpd14739): KEGG C16017
gamma-Endorphin (cpd14740): KEGG C16018
beta-Lipotropin (cpd14741): synonyms beta-LPH; KEGG C16019
gamma-Lipotropin (cpd14742): synonyms gamma-LPH; KEGG C16020
Somatostatin-2 (cpd14743): synonyms Somatostatin-28; KEGG C16021
Somatostatin-1 (cpd14744): synonyms Somatostatin-14; KEGG C16022
Cortistatin-29 (cpd14745): KEGG C16023
Cortistatin-17 (cpd14746): KEGG C16024
Ghrelin (cpd14747): KEGG C16025
CART(1-39) (cpd14748): synonyms Cocaine and Amphetamine regulated transcript (1-39); Cocaine- and Amphetamine- regulated transcript (1-39); KEGG C16027